MNXR199901: hydroxypyruvate reductase

Reaction: NAD(P) + glycolate = NAD(P)H + glyoxylate
Not balanced or not checked.
Compounds:
- NAD(P) (MNXM137; metacycM:NAD-P-OR-NOP), C21H25N7O14P2*, charge -1, SMILES [*]O[C@@H]1[C@H](O)[C@@H](COP(=O)([O-])OP(=O)([O-])OC[C@H]2O[C@@H]([N+]3=CC=CC(C(N)=O)=C3)[C@H](O)[C@@H]2O)O[C@H]1N1C=NC2=C(N)N=CN=C21
- glycolate (MNXM222; chebi:29805), C2H3O3, charge -1, SMILES O=C([O-])CO
- NAD(P)H (MNXM162231; metacycM:NADH-P-OR-NOP), C21H26N7O14P2*, charge -2, SMILES [*]O[C@@H]1[C@H](O)[C@@H](COP(=O)([O-])OP(=O)([O-])OC[C@H]2O[C@@H](N3C=CCC(C(N)=O)=C3)[C@H](O)[C@@H]2O)O[C@H]1N1C=NC2=C1N=CN=C2N
- glyoxylate (MNXM69; chebi:36655), C2HO3, charge -1, SMILES O=CC(=O)[O-]
EC numbers: 1.1.1.81 (hydroxypyruvate reductase)

The same reaction in each source database:
- MetaCyc RXN-23229: glycolate + NAD(P)+ <= glyoxylate + NAD(P)H + H+
